Organism: Syntrophomonas wolfei subsp. wolfei (strain DSM 2245B / Goettingen)

Sub-pathway: 1-deoxy-D-xylulose 5-phosphate from D-glyceraldehyde 3-phosphate and pyruvate
Step 1 of 1: 1-deoxy-D-xylulose-5-phosphate synthase, gene dxs (Swol_0582), UniProt Q0AZE2, EC 2.2.1.7
  D-glyceraldehyde 3-phosphate + pyruvate + H(+) = 1-deoxy-D-xylulose 5-phosphate + CO2 [RHEA:12605]
  Cofactors: Mg(2+), thiamine diphosphate
  Function: Catalyzes the acyloin condensation reaction between C atoms 2 and 3 of pyruvate and glyceraldehyde 3-phosphate to yield 1-deoxy-D-xylulose-5-phosphate (DXP).
  Evidence for the pathway: by sequence model

Pathway: 1-deoxy-D-xylulose 5-phosphate biosynthesis (metabolic intermediate biosynthesis) in Syntrophomonas wolfei subsp. wolfei (strain DSM 2245B / Goettingen).
